# JAIN_A3L5-TRANSGENE_UP

Organism: Arabidopsis thaliana
Source: PlantGSEA

Upregulated in A3L5 transgenic line (Table S2 PubmedID:17116242)

Genes (124):
- AT3G21600 (Senescence/dehydration-associated protein-like protein)
- CYP71B34 (cytochrome P450, family 71, subfamily B, polypeptide 34)
- AT1G27540 (F-box protein (DUF295))
- DR4 (drought-repressed 4)
- AT3G61010 (Ferritin/ribonucleotide reductase-like family protein)
- CcdA (cytochrome c biogenesis protein family)
- AT3G15590 (Tetratricopeptide repeat (TPR)-like superfamily protein)
- LpxC5 (UDP-3-O-acyl N-acetylglycosamine deacetylase family protein)
- AT3G19515 (apoptosis inhibitor)
- AT5G39110 (RmlC-like cupins superfamily protein)
- AT1G12730 (GPI transamidase subunit PIG-U)
- RPP13 (NB-ARC domain-containing disease resistance protein)
- HR4 (homolog of RPW8 4)
- AT2G21860 (violaxanthin de-epoxidase-like protein)
- RPL9 (ribosomal protein L9)
- LSU2 (response to low sulfur 2)
- GSNAP (gamma-soluble NSF attachment protein)
- AT1G31910 (GHMP kinase family protein)
- TBL37 (TRICHOME BIREFRINGENCE-LIKE 37)
- ATB2 (NAD(P)-linked oxidoreductase superfamily protein)
- ICE1 (basic helix-loop-helix (bHLH) DNA-binding superfamily protein)
- AT5G40910 (Disease resistance protein (TIR-NBS-LRR class) family)
- AT5G01610 (hypothetical protein (Protein of unknown function, DUF538))
- HB16 (homeobox protein 16)
- AT5G46490 (Disease resistance protein (TIR-NBS-LRR class) family)
- AT3G62460 (Putative endonuclease or glycosyl hydrolase)
- AT5G58980 (Neutral/alkaline non-lysosomal ceramidase)
- AT5G36930 (Disease resistance protein (TIR-NBS-LRR class) family)
- RLM3 (disease resistance protein (TIR-NBS class))
- PUT1 (Amino acid permease family protein)
- AT1G33790 (jacalin lectin family protein)
- AtCDC48B (ATPase, AAA-type, CDC48 protein)
- MSRB2 (methionine sulfoxide reductase B 2)
- AT4G12490 (Bifunctional inhibitor/lipid-transfer protein/seed storage 2S albumin superfamily protein)
- AT5G45500 (RNI-like superfamily protein)
- AT3G04010 (O-Glycosyl hydrolases family 17 protein)
- SC3 (secretory carrier 3)
- AT1G62290 (Saposin-like aspartyl protease family protein)
- QQS (qua-quine starch)
- AT3G61480 (Quinoprotein amine dehydrogenase, beta chain-like; RIC1-like guanyl-nucleotide exchange factor)
- AT5G47455 (uncharacterized protein)
- AT5G13360 (Auxin-responsive GH3 family protein)
- FRD3 (MATE efflux family protein)
- NTRA (NADPH-dependent thioredoxin reductase A)
- ZW9 (TRAF-like family protein)
- AT2G43535 (Scorpion toxin-like knottin superfamily protein)
- AT5G26270 (uncharacterized protein)
- ILL3 (IAA-leucine-resistant (ILR1)-like 3)
- AT5G10400 (Histone superfamily protein)
- AT1G24240 (Ribosomal protein L19 family protein)
- AT1G24996 (uncharacterized protein)
- AT2G03980 (GDSL-like Lipase/Acylhydrolase superfamily protein)
- AT5G05750 (DNAJ heat shock N-terminal domain-containing protein)
- AT1G12030 (phosphoenolpyruvate carboxylase, putative (DUF506))
- E1 ALPHA (pyruvate dehydrogenase complex E1 alpha subunit)
- PFK2 (phosphofructokinase 2)
- AT3G44630 (Disease resistance protein (TIR-NBS-LRR class) family)
- AT2G21045 (Rhodanese/Cell cycle control phosphatase superfamily protein)
- M17 (glycine-rich protein / late embryogenesis abundant protein (M17))
- JAL33 (Mannose-binding lectin superfamily protein)
- AT3G43740 (Leucine-rich repeat (LRR) family protein)
- AT5G55790 (uncharacterized protein)
- AT2G41810 (imidazolonepropionase (Protein of unknown function, DUF642))
- ETP1 (EIN2 targeting protein1)
- AT2G14460 (uncharacterized protein)
- AT1G09390 (GDSL-like Lipase/Acylhydrolase superfamily protein)
- MES8 (methyl esterase 8)
- SBT4.12 (subtilase 4.12)
- AT3G57710 (Protein kinase superfamily protein)
- AT2G43530 (scorpion toxin-like knottin superfamily protein)
- MOB1-like (Mob1/phocein family protein)
- RPS5 (Disease resistance protein (CC-NBS-LRR class) family)
- RPP4 (Disease resistance protein (TIR-NBS-LRR class) family)
- ATPK7 (Protein kinase superfamily protein)
- AT4G20480 (Putative endonuclease or glycosyl hydrolase)
- AT5G44580 (uncharacterized protein)
- AT2G02680 (Cysteine/Histidine-rich C1 domain family protein)
- AT3G07950 (rhomboid protein-like protein)
- AT1G59218 (Disease resistance protein (CC-NBS-LRR class) family)
- AT3G44430 (uncharacterized protein)
- AGL87 (AGAMOUS-like 87)
- AT2G14880 (SWIB/MDM2 domain superfamily protein)
- XW6 (Ribosomal protein S5 family protein)
- AT2G43540 (uncharacterized protein)
- AT1G66540 (Cytochrome P450 superfamily protein)
- SDH1-2 (succinate dehydrogenase 1-2)
- AT1G59124 (Disease resistance protein (CC-NBS-LRR class) family)
- EMB2421 (FAD/NAD(P)-binding oxidoreductase family protein)
- AT3G53370 (S1FA-like DNA-binding protein)
- SCPL11 (serine carboxypeptidase-like 11)
- AT4G15660 (Thioredoxin superfamily protein)
- SESA2 (seed storage albumin 2)
- CTC1 (conserved telomere maintenance component 1)
- AT2G02400 (NAD(P)-binding Rossmann-fold superfamily protein)
- AT3G45930 (Histone superfamily protein)
- AT4G21140 (copper ion-binding protein)
- AT2G41650 (uncharacterized protein)
- SNC1 (TIR-NBS-LRR class disease resistance protein)
- AT5G27990 (Pre-rRNA-processing protein TSR2, conserved region)
- CYP706A7 (cytochrome P450, family 706, subfamily A, polypeptide 7)
- AT3G59930 (defensin-like protein)
- AT1G69550 (disease resistance protein (TIR-NBS-LRR class))
- LUL1 (RING/U-box superfamily protein)
- AT4G32960 (BRISC/BRCA1-A complex protein)
- AT1G34040 (Pyridoxal phosphate (PLP)-dependent transferases superfamily protein)
- AT4G39675 (uncharacterized protein)
- RPP5 (Disease resistance protein (TIR-NBS-LRR class) family)
- CNGC12 (cyclic nucleotide-gated channel 12)
- AT5G45490 (P-loop containing nucleoside triphosphate hydrolases superfamily protein)
- AT1G12400 (Nucleotide excision repair, TFIIH, subunit TTDA)
- AT4G13630 (zein-binding protein (Protein of unknown function, DUF593))
- AT1G23960 (hypothetical protein (DUF626))
- DI21 (drought-induced 21)
- NRT1.8 (NITRATE TRANSPORTER 1.8)
- AT3G46280 (kinase-like protein)
- AT3G18510 (ATP-dependent helicase/nuclease subunit)
- AT3G13760 (Cysteine/Histidine-rich C1 domain family protein)
- AT1G16560 (Per1-like family protein)
- RK1 (receptor kinase 1)
- AT4G07820 (CAP (Cysteine-rich secretory proteins, Antigen 5, and Pathogenesis-related 1 protein) superfamily protein)
- AT1G75960 (AMP-dependent synthetase and ligase family protein)
- RLP19 (receptor like protein 19)
- UBP7 (ubiquitin carboxyl-terminal hydrolase)
- SNL2 (SIN3-like 2)

Collection: Literature
